anaerobic carbon-monoxide dehydrogenase catalytic subunit
KEGG ortholog K00198
Symbol: cooS, acsA
EC: 1.2.7.4

Reactions catalysed
- CO + H2O + 2 Oxidized ferredoxin <=> CO2 + 2 Reduced ferredoxin + 2 H+ (R07157)
- 2,4-Diamino-6-nitrotoluene <=> 2,4-Diamino-6-hydroxylaminotoluene (R08034)

Pathways
- Nitrotoluene degradation (map00633)
- Methane metabolism (map00680)
- Carbon fixation pathways in prokaryotes (map00720)
- Metabolic pathways (map01100)
- Microbial metabolism in diverse environments (map01120)
- Carbon metabolism (map01200)

Modules
- Reductive acetyl-CoA pathway (Wood-Ljungdahl pathway) (M00377)

Functional classification
- Enzymes > 1. Oxidoreductases > 1.2  Acting on the aldehyde or oxo group of donors > 1.2.7  With an iron-sulfur protein as acceptor > 1.2.7.4  anaerobic carbon monoxide dehydrogenase

Cross-references
- COG: COG1151
- GO: 0043885

References
- Gonzalez JM and Robb FT. Genetic analysis of Carboxydothermus hydrogenoformans carbon monoxide dehydrogenase genes cooF and cooS. FEMS Microbiol Lett 191:243-7 (2000) doi:10.1111/j.1574-6968.2000.tb09346.x
- Doukov TI et al. A Ni-Fe-Cu center in a bifunctional carbon monoxide dehydrogenase/acetyl-CoA synthase. Science 298:567-72 (2002) doi:10.1126/science.1075843
